A KEGG ortholog group

Pathways
  Protein processing in endoplasmic reticulum (map04141)

Diseases
  Marinesco-Sjogren syndrome (H01284)

Functional classification
  KEGG Orthology (KO) > Brite Hierarchies > Protein families: genetic information processing > Mitochondrial biogenesis
  Mitochondrial biogenesis > Mitochondrial quality control factors > Regulator of mitochondrial biogenesis > Proteins involved in Fe-S cluster biogenesis

This ortholog is nucleotide exchange factor SIL1.
KEGG ortholog K14001
Symbol: SIL1, SLS1

Genes in model organisms
  Homo sapiens (human): SIL1
  Mus musculus (house mouse): Sil1
  Drosophila melanogaster (fruit fly): Sil1
  Saccharomyces cerevisiae (budding yeast): SIL1
  Rattus norvegicus (rat): Sil1
  Danio rerio (zebrafish): sil1

References
  Zhao L et al. Alteration of the unfolded protein response modifies neurodegeneration in a mouse model of Marinesco-Sjogren syndrome. Hum Mol Genet 19:25-35 (2010) doi:10.1093/hmg/ddp464
  Chung KT et al. BAP, a mammalian BiP-associated protein, is a nucleotide exchange factor that regulates the ATPase activity of BiP. J Biol Chem 277:47557-63 (2002) doi:10.1074/jbc.M208377200
